SBML model, repository biomodels-net/path2models: Leishmaniasis

Organism: Homo sapiens
Annotated as: KEGG hsa05140

Model of “Leishmaniasis” in “Homo sapiens (human)”
Leishmania is an intracellular protozoan parasite of macrophages that causes visceral, mucosal, and cutaneous diseases. The parasite is transmitted to humans by sandflies, where they survive and proliferate intracellularly by deactivating the macrophage. Successful infection of Leishmania is achieved by alteration of signaling events in the host cell, leading to enhanced production of the autoinhibitory molecules like TGF-beta and decreased induction of cytokines such as IL12 for protective immunity. Nitric oxide production is also inhibited. In addition, defective expression of major histocompatibility complex (MHC) genes silences subsequent T cell activation mediated by macrophages, resulting in abnormal immune responses.
Original Entry
KGML comment: “Creation date: Sep 7, 2010 08:58:10 +0900 (JST)”
KGML version was: 0.71

Compartments: Leishmaniasis (size 1)

Species
- ITG: symbol qual_ITG; KEGG hsa:3676; KEGG hsa:3688; GeneID 3676; GeneID 3688; OMIM:192975; OMIM:135630; Ensembl ENSG00000115232; Ensembl ENSG00000150093. Original Kegg Entry Description for “ITGA4, CD49D, IA4, MGC90518”: integrin, alpha 4 (antigen CD49D, alpha 4 subunit of VLA-4 receptor) Description for “ITGB1, CD29, FNRB, GPIIA, MDF2, MSK12, VLA-BETA, VLAB”: integrin, beta 1 (fibronectin receptor, beta polypeptide, antigen CD29 includes MDF2, MSK12)
- FCGR: symbol qual_FCGR; KEGG hsa:2209; KEGG hsa:2212; KEGG hsa:2214; KEGG hsa:2215; KEGG hsa:9103; GeneID 2209; GeneID 2212; GeneID 2214. Original Kegg Entry Description for “FCGR1A, CD64, CD64A, FCRI, FLJ18345, IGFR1”: Fc fragment of IgG, high affinity Ia, receptor (CD64) Description for “FCGR2A, CD32, CD32A, CDw32, FCG2, FCGR2, FCGR2A1, FcGR, IGFR2, MGC23887, MGC30032”: Fc fragment of IgG, low affinity IIa, receptor (CD32) Description for “FCGR3A, CD16, CD16A, FCG3, FCGR3, FCGRIII, FCR-10, FCRIII, FCRIIIA, IGFR3”: Fc fragment of IgG, low affinity IIIa, receptor (CD16a) Description for “FCGR3B, CD16, CD16b, FCG3, FCGR3, FCR-10, FCRIII, FCRIIIb”: Fc fragment of IgG, low affinity IIIb, receptor (CD16b) Description for “FCGR2C, CD
- C3: symbol qual_C3; KEGG hsa:718; GeneID 718; OMIM:120700; Ensembl ENSG00000125730; UniProt P01024 C3; hgnc HGNC:1318. Original Kegg Entry Description for “C3, AHUS5, ARMD9, ASP, CPAMD1”: complement component 3
- PRKCB: symbol qual_PRKCB; KEGG hsa:5579; GeneID 5579; OMIM:176970; Ensembl ENSG00000166501; UniProt P05771 PRKCB; hgnc HGNC:9395; EC 2.7.11.13. Original Kegg Entry Description for “PRKCB, MGC41878, PKC-beta, PKCB, PRKCB1, PRKCB2”: protein kinase C, beta
- Ca2+: symbol qual_Ca2; KEGG C00076; CHEBI:29108. Original Kegg Entry Calcium ion All given names: Calcium cation Ca2+ Calcium(2+) Calcium ion Formula: Ca
- NCF1: symbol qual_NCF1; KEGG hsa:653361; GeneID 653361; OMIM:608512; Ensembl ENSG00000158517; UniProt P14598 NCF1; hgnc HGNC:7660. Original Kegg Entry Description for “NCF1, FLJ79451, NCF1A, NOXO2, SH3PXD1A, p47phox”: neutrophil cytosolic factor 1
- Complement and coagulation cascades: symbol qual_Complement_and_coagulation_cascades; KEGG hsa04610. Original Kegg Entry Complement and coagulation cascades - Homo sapiens (human)
- Calcium signaling pathway: symbol qual_Calcium_signaling_pathway; KEGG hsa04020; GO:0019722. Original Kegg Entry Calcium signaling pathway - Homo sapiens (human)
- Fc gamma R-mediated phagocytosis: symbol qual_Fc_gamma_Rmediated_phagocytosis; KEGG hsa04666; GO:0006909. Original Kegg Entry Fc gamma R-mediated phagocytosis - Homo sapiens (human)
- CR1: symbol qual_CR1; KEGG hsa:1378; GeneID 1378; OMIM:120620; Ensembl ENSG00000203710; UniProt P17927 CR1; UniProt E9PDY4; hgnc HGNC:2334. Original Kegg Entry Description for “CR1, C3BR, C4BR, CD35, KN”: complement component (3b/4b) receptor 1 (Knops blood group)
- ITG: symbol qual_ITG_1; KEGG hsa:3684; KEGG hsa:3689; GeneID 3684; GeneID 3689; OMIM:120980; OMIM:600065; Ensembl ENSG00000169896; Ensembl ENSG00000160255. Original Kegg Entry Description for “ITGAM, CD11B, CR3A, MAC-1, MAC1A, MGC117044, MO1A, SLEB6”: integrin, alpha M (complement component 3 receptor 3 subunit) Description for “ITGB2, CD18, LAD, LCAMB, LFA-1, MAC-1, MF17, MFI7”: integrin, beta 2 (complement component 3 receptor 3 and 4 subunit)
- IFNG: symbol qual_IFNG; KEGG hsa:3458; GeneID 3458; OMIM:147570; Ensembl ENSG00000111537; UniProt P01579 IFNG; hgnc HGNC:5438. Original Kegg Entry Description for “IFNG, IFG, IFI”: interferon, gamma
- JAK: symbol qual_JAK; KEGG hsa:3716; KEGG hsa:3717; GeneID 3716; GeneID 3717; OMIM:147795; OMIM:147796; Ensembl ENSG00000162434; Ensembl ENSG00000096968. Original Kegg Entry Description for “JAK1, JAK1A, JAK1B, JTK3”: Janus kinase 1 (EC:2.7.10.2) Description for “JAK2, JTK10”: Janus kinase 2
- STAT1: symbol qual_STAT1; KEGG hsa:6772; GeneID 6772; OMIM:600555; Ensembl ENSG00000115415; UniProt P42224 STAT1; hgnc HGNC:11362. Original Kegg Entry Description for “STAT1, CANDF7, DKFZp686B04100, ISGF-3, STAT91”: signal transducer and activator of transcription 1, 91kDa
- HLA-D: symbol qual_HLAD; KEGG hsa:100133583; KEGG hsa:3108; KEGG hsa:3109; KEGG hsa:3111; KEGG hsa:3112; KEGG hsa:3113; KEGG hsa:3115; KEGG hsa:3117. Original Kegg Entry Description for “HLA-DMA, D6S222E, DMA, HLADM, RING6”: major histocompatibility complex, class II, DM alpha Description for “HLA-DMB, D6S221E, RING7”: major histocompatibility complex, class II, DM beta Description for “HLA-DOA, HLA-DNA, HLA-DZA, HLADZ”: major histocompatibility complex, class II, DO alpha Description for “HLA-DOB, DOB, FLJ57033”: major histocompatibility complex, class II, DO beta Description for “HLA-DPA1, DP(W3), DP(W4), HLA-DP1A, HLADP, HLASB, PLT1”: major histocompatibility complex, class II, DP alpha 1 Description for “HLA-DPB1, DPB1, FLJ57621, FLJ610
- TLR: symbol qual_TLR; KEGG hsa:7097; KEGG hsa:7099; GeneID 7097; GeneID 7099; OMIM:603028; OMIM:603030; Ensembl ENSG00000136869; UniProt O60603 TLR2. Original Kegg Entry Description for “TLR2, CD282, TIL4”: toll-like receptor 2 Description for “TLR4, ARMD10, CD284, TOLL, hToll”: toll-like receptor 4
- MYD88: symbol qual_MYD88; KEGG hsa:4615; GeneID 4615; OMIM:602170; Ensembl ENSG00000172936; UniProt Q99836 MYD88; UniProt B4DQ60 MYD88; UniProt B4DQ72 MYD88; hgnc HGNC:7562. Original Kegg Entry Description for “MYD88, MYD88D”: myeloid differentiation primary response gene (88)
- NFKBI: symbol qual_NFKBI; KEGG hsa:4792; KEGG hsa:4793; GeneID 4792; GeneID 4793; OMIM:164008; OMIM:604495; Ensembl ENSG00000100906; Ensembl ENSG00000104825. Original Kegg Entry Description for “NFKBIA, IKBA, MAD-3, NFKBI”: nuclear factor of kappa light polypeptide gene enhancer in B-cells inhibitor, alpha Description for “NFKBIB, IKBB, TRIP9”: nuclear factor of kappa light polypeptide gene enhancer in B-cells inhibitor, beta
- RELA: symbol qual_RELA; KEGG hsa:4790; KEGG hsa:5970; GeneID 4790; GeneID 5970; OMIM:164011; OMIM:164014; Ensembl ENSG00000109320; Ensembl ENSG00000173039. Original Kegg Entry Description for “NFKB1, DKFZp686C01211, EBP-1, KBF1, MGC54151, NF-kappa-B, NF-kappaB, NFKB-p105, NFKB-p50, NFkappaB, p105, p50”: nuclear factor of kappa light polypeptide gene enhancer in B-cells 1 Description for “RELA, MGC131774, NFKB3, p65”: v-rel reticuloendotheliosis viral oncogene homolog A (avian)
- IL1A: symbol qual_IL1A; KEGG hsa:3552; GeneID 3552; OMIM:147760; Ensembl ENSG00000115008; UniProt P01583 IL1A; UniProt Q53QF9 IL1A; hgnc HGNC:5991. Original Kegg Entry Description for “IL1A, IL-1A, IL1, IL1-ALPHA, IL1F1”: interleukin 1, alpha
- IL4: symbol qual_IL4; KEGG hsa:3565; GeneID 3565; OMIM:147780; Ensembl ENSG00000113520; UniProt P05112 IL4; UniProt D4HNR6; UniProt Q5FC01; hgnc HGNC:6014. Original Kegg Entry Description for “IL4, BCGF-1, BCGF1, BSF-1, BSF1, IL-4, MGC79402”: interleukin 4
- IL12: symbol qual_IL12; KEGG hsa:3592; KEGG hsa:3593; GeneID 3592; GeneID 3593; OMIM:161560; OMIM:161561; Ensembl ENSG00000168811; Ensembl ENSG00000113302. Original Kegg Entry Description for “IL12A, CLMF, IL-12A, NFSK, NKSF1, P35”: interleukin 12A (natural killer cell stimulatory factor 1, cytotoxic lymphocyte maturation factor 1, p35) Description for “IL12B, CLMF, CLMF2, IL-12B, NKSF, NKSF2”: interleukin 12B (natural killer cell stimulatory factor 2, cytotoxic lymphocyte maturation factor 2, p40)
- NOS2: symbol qual_NOS2; KEGG hsa:4843; GeneID 4843; OMIM:163730; Ensembl ENSG00000007171; UniProt P35228 NOS2; hgnc HGNC:7873; EC 1.14.13.39. Original Kegg Entry Description for “NOS2, HEP-NOS, INOS, NOS, NOS2A”: nitric oxide synthase 2, inducible
- NO: symbol qual_NO; KEGG C00533; CHEBI:16480. Original Kegg Entry Nitrogen monoxide All given names: Nitric oxide NO Nitrogen monoxide Formula: NO
- IL10: symbol qual_IL10; KEGG hsa:3586; GeneID 3586; OMIM:124092; Ensembl ENSG00000136634; UniProt P22301 IL10; UniProt Q6FGW4; hgnc HGNC:5962. Original Kegg Entry Description for “IL10, CSIF, IL-10, IL10A, MGC126450, MGC126451, TGIF”: interleukin 10
- TGFB: symbol qual_TGFB; KEGG hsa:7040; KEGG hsa:7042; KEGG hsa:7043; GeneID 7040; GeneID 7042; GeneID 7043; OMIM:190180; OMIM:190220. Original Kegg Entry Description for “TGFB1, CED, DPD1, LAP, TGFB, TGFbeta”: transforming growth factor, beta 1 Description for “TGFB2, MGC116892, TGF-beta2”: transforming growth factor, beta 2 Description for “TGFB3, ARVD, FLJ16571, TGF-beta3”: transforming growth factor, beta 3
- TNF: symbol qual_TNF; KEGG hsa:7124; GeneID 7124; OMIM:191160; Ensembl ENSG00000232810; UniProt P01375 TNF; UniProt C1K3N5; UniProt Q5STB3; hgnc HGNC:11892. Original Kegg Entry Description for “TNF, DIF, TNF-alpha, TNFA, TNFSF2”: tumor necrosis factor
- IL1B: symbol qual_IL1B; KEGG hsa:3553; GeneID 3553; OMIM:147720; Ensembl ENSG00000125538; UniProt P01584 IL1B; hgnc HGNC:5992. Original Kegg Entry Description for “IL1B, IL-1, IL1-BETA, IL1F2”: interleukin 1, beta
- PTPN6: symbol qual_PTPN6; KEGG hsa:5777; GeneID 5777; OMIM:176883; Ensembl ENSG00000111679; UniProt P29350 PTPN6; UniProt Q53XS4; UniProt G3V0F8 PTPN6; UniProt Q9UK67 PTPN6. Original Kegg Entry Description for “PTPN6, HCP, HCPH, HPTP1C, PTP-1C, SH-PTP1, SHP-1, SHP-1L, SHP1”: protein tyrosine phosphatase, non-receptor type 6
- MAPK: symbol qual_MAPK; KEGG hsa:5594; KEGG hsa:5595; GeneID 5594; GeneID 5595; OMIM:176948; OMIM:601795; Ensembl ENSG00000100030; Ensembl ENSG00000102882. Original Kegg Entry Description for “MAPK1, ERK, ERK2, ERT1, MAPK2, P42MAPK, PRKM1, PRKM2, p38, p40, p41, p41mapk”: mitogen-activated protein kinase 1 Description for “MAPK3, ERK-1, ERK1, ERT2, HS44KDAP, HUMKER1A, MGC20180, P44ERK1, P44MAPK, PRKM3, p44-ERK1, p44-MAPK”: mitogen-activated protein kinase 3
- ELK1: symbol qual_ELK1; KEGG hsa:2002; GeneID 2002; OMIM:311040; Ensembl ENSG00000126767; UniProt P19419 ELK1; hgnc HGNC:3321. Original Kegg Entry Description for “ELK1”: ELK1, member of ETS oncogene family
- FOS: symbol qual_FOS; KEGG hsa:2353; GeneID 2353; OMIM:164810; Ensembl ENSG00000170345; UniProt P01100 FOS; UniProt Q6FG41; hgnc HGNC:3796. Original Kegg Entry Description for “FOS, AP-1, C-FOS, p55”: FBJ murine osteosarcoma viral oncogene homolog
- Jak-STAT signaling pathway: symbol qual_JakSTAT_signaling_pathway; KEGG hsa04630; GO:0007259. Original Kegg Entry Jak-STAT signaling pathway - Homo sapiens (human)
- MARCKSL1: symbol qual_MARCKSL1; KEGG hsa:65108; GeneID 65108; OMIM:602940; Ensembl ENSG00000175130; UniProt P49006 MARCKSL1; hgnc HGNC:7142. Original Kegg Entry Description for “MARCKSL1, F52, MACMARCKS, MLP, MLP1, MRP”: MARCKS-like 1
- MAPK1: symbol qual_MAPK1; KEGG hsa:1432; KEGG hsa:5600; KEGG hsa:5603; KEGG hsa:6300; GeneID 1432; GeneID 5600; GeneID 5603; GeneID 6300. Original Kegg Entry Description for “MAPK14, CSBP, CSBP1, CSBP2, CSPB1, EXIP, Mxi2, PRKM14, PRKM15, RK, SAPK2A, p38, p38ALPHA”: mitogen-activated protein kinase 14 (EC:2.7.11.24) Description for “MAPK11, P38B, P38BETA2, PRKM11, SAPK2, SAPK2B, p38-2, p38Beta”: mitogen-activated protein kinase 11 (EC:2.7.11.24) Description for “MAPK13, MGC99536, PRKM13, SAPK4, p38delta”: mitogen-activated protein kinase 13 (EC:2.7.11.24) Description for “MAPK12, ERK3, ERK6, P38GAMMA, PRKM12, SAPK-3, SAPK3”: mitogen-activated protein kinase 12
- MAPK signaling pathway: symbol qual_MAPK_signaling_pathway; KEGG hsa04010. Original Kegg Entry MAPK signaling pathway - Homo sapiens (human)
- Ubiquitin mediated proteolysis: symbol qual_Ubiquitin_mediated_proteolysis; KEGG hsa04120; GO:0016567. Original Kegg Entry Ubiquitin mediated proteolysis - Homo sapiens (human)
- Phosphatidylserine: symbol qual_Phosphatidylserine; KEGG C02737; CHEBI:11750. Original Kegg Entry L-1-Phosphatidylserine All given names: Phosphatidylserine Phosphatidyl-L-serine 1,2-Diacyl-sn-glycerol 3-phospho-L-serine 3-O-sn-Phosphatidyl-L-serine O3-Phosphatidyl-L-serine L-1-Phosphatidylserine Formula: C8H12NO10PR2
- Toll-like receptor signaling pathway: symbol qual_Tolllike_receptor_signaling_pathway; KEGG hsa04620. Original Kegg Entry Toll-like receptor signaling pathway - Homo sapiens (human)
- IRAK: symbol qual_IRAK; KEGG hsa:3654; KEGG hsa:51135; GeneID 3654; GeneID 51135; OMIM:300283; OMIM:606883; Ensembl ENSG00000184216; Ensembl ENSG00000198001. Original Kegg Entry Description for “IRAK1, IRAK, pelle”: interleukin-1 receptor-associated kinase 1 (EC:2.7.11.1) Description for “IRAK4, IPD1, IRAK-4, NY-REN-64, REN64”: interleukin-1 receptor-associated kinase 4 (EC:2.7.11.1)
- TRAF6: symbol qual_TRAF6; KEGG hsa:7189; GeneID 7189; OMIM:602355; Ensembl ENSG00000175104; UniProt Q9Y4K3 TRAF6; hgnc HGNC:12036. Original Kegg Entry Description for “TRAF6, MGC:3310, RNF85”: TNF receptor-associated factor 6
- TAB: symbol qual_TAB; KEGG hsa:10454; KEGG hsa:23118; GeneID 10454; GeneID 23118; OMIM:602615; OMIM:605101; Ensembl ENSG00000100324; Ensembl ENSG00000055208. Original Kegg Entry Description for “TAB1, 3'-Tab1, MAP3K7IP1, MGC57664”: TGF-beta activated kinase 1/MAP3K7 binding protein 1 Description for “TAB2, CHTD2, FLJ21885, KIAA0733, MAP3K7IP2”: TGF-beta activated kinase 1/MAP3K7 binding protein 2
- MAP3K7: symbol qual_MAP3K7; KEGG hsa:6885; GeneID 6885; OMIM:602614; Ensembl ENSG00000135341; UniProt O43318 MAP3K7; hgnc HGNC:6859; EC 2.7.11.25. Original Kegg Entry Description for “MAP3K7, MEKK7, TAK1, TGF1a”: mitogen-activated protein kinase kinase kinase 7 (EC:2.7.11.25)
- IFNGR1: symbol qual_IFNGR1; KEGG hsa:3459; GeneID 3459; OMIM:107470; Ensembl ENSG00000027697; UniProt P15260 IFNGR1; hgnc HGNC:5439. Original Kegg Entry Description for “IFNGR1, CD119, FLJ45734, IFNGR”: interferon gamma receptor 1
- IFNGR2: symbol qual_IFNGR2; KEGG hsa:3460; GeneID 3460; OMIM:147569; Ensembl ENSG00000159128; UniProt P38484 IFNGR2; UniProt A8K881; hgnc HGNC:5440. Original Kegg Entry Description for “IFNGR2, AF-1, IFGR2, IFNGT1”: interferon gamma receptor 2 (interferon gamma transducer 1)
- JUN: symbol qual_JUN; KEGG hsa:3725; GeneID 3725; OMIM:165160; Ensembl ENSG00000177606; UniProt P05412 JUN; hgnc HGNC:6204. Original Kegg Entry Description for “JUN, AP-1, AP1, c-Jun”: jun proto-oncogene
- Ceramide: symbol qual_Ceramide; KEGG C00195; CHEBI:17761; CHEBI:52639. Original Kegg Entry Ceramide All given names: N-Acylsphingosine Ceramide Formula: C19H36NO3R
- CYBA: symbol qual_CYBA; KEGG hsa:1535; GeneID 1535; OMIM:608508; Ensembl ENSG00000051523; UniProt P13498 CYBA; hgnc HGNC:2577. Original Kegg Entry Description for “CYBA, p22-PHOX”: cytochrome b-245, alpha polypeptide
- NCF2: symbol qual_NCF2; KEGG hsa:4688; GeneID 4688; OMIM:608515; Ensembl ENSG00000116701; UniProt P19878 NCF2; UniProt B4DKQ7 NCF2; UniProt E9PHJ2 NCF2; UniProt B4DQA7 NCF2. Original Kegg Entry Description for “NCF2, FLJ93058, NCF-2, NOXA2, P67-PHOX, P67PHOX”: neutrophil cytosolic factor 2
- NCF4: symbol qual_NCF4; KEGG hsa:4689; GeneID 4689; OMIM:601488; Ensembl ENSG00000100365; UniProt Q15080 NCF4; UniProt A8K4F9 NCF4; hgnc HGNC:7662. Original Kegg Entry Description for “NCF4, MGC3810, NCF, P40PHOX, SH3PXD4”: neutrophil cytosolic factor 4, 40kDa
- PTGS2: symbol qual_PTGS2; KEGG hsa:5743; GeneID 5743; OMIM:600262; Ensembl ENSG00000073756; UniProt P35354 PTGS2; hgnc HGNC:9605; EC 1.14.99.1. Original Kegg Entry Description for “PTGS2, COX-2, COX2, GRIPGHS, PGG/HS, PGHS-2, PHS-2, hCox-2”: prostaglandin-endoperoxide synthase 2 (prostaglandin G/H synthase and cyclooxygenase)
- Arachidonate: symbol qual_Arachidonate; KEGG C00219; CHEBI:15843. Original Kegg Entry cis-5,8,11,14-Eicosatetraenoic acid All given names: (5Z,8Z,11Z,14Z)-Icosatetraenoic acid Arachidonate Arachidonic acid cis-5,8,11,14-Eicosatetraenoic acid Formula: C20H32O2
- PGE2: symbol qual_PGE2; KEGG C00584; CHEBI:15551. Original Kegg Entry PGE2 All given names: Prostaglandin E2 (5Z,13E)-(15S)-11alpha,15-Dihydroxy-9-oxoprosta-5,13-dienoate (5Z,13E)-(15S)-11alpha,15-Dihydroxy-9-oxoprost-13-enoate Dinoprostone PGE2 Formula: C20H32O5
- Arachidonic acid metabolism: symbol qual_Arachidonic_acid_metabolism; KEGG hsa00590; GO:0019369. Original Kegg Entry Arachidonic acid metabolism - Homo sapiens (human)
- Phagosome: symbol qual_Phagosome; KEGG hsa04145; GO:0045335. Original Kegg Entry Phagosome - Homo sapiens (human)
- undefined: symbol qual_undefined; KEGG hsa:10454; KEGG hsa:23118; KEGG hsa:6885. Original Kegg Entry This species is a group, consisting of 2 components: TAB MAP3K7

Logical rules
- MYD88: 
   inputs: TLR (activates)
- IRAK: 
   inputs: MYD88 (activates)
- TRAF6: 
   inputs: IRAK (activates)
- undefined: 
   inputs: TRAF6 (activates)
- NFKBI: 
   inputs: undefined (activates)
- NOS2: 
   inputs: TLR (activates)
- NOS2: 
   inputs: IL4 (inhibits)
- NOS2: 
   inputs: IL10 (inhibits)
- NOS2: 
   inputs: TGFB (inhibits)
- CR1: 
   inputs: C3 (regulates)
- ITG (qual_ITG_1): 
   inputs: C3 (regulates)
- PRKCB: 
   inputs: FCGR (activates)
- undefined: 
   inputs: PRKCB (activates)
- undefined: 
   inputs: undefined (regulates)
- MAPK: 
   inputs: PRKCB (activates)
- ELK1: 
   inputs: MAPK (activates)
- JUN: 
   inputs: MAPK (activates)
- MAPK1: 
   inputs: FCGR (activates)
- undefined: 
   inputs: IFNG (regulates)
- MAPK: 
   inputs: PTPN6 (inhibits)
- JAK: 
   inputs: PTPN6 (inhibits)
- PRKCB: 
   inputs: Ceramide (inhibits)
- MAPK: 
   inputs: Ceramide (inhibits)
- PTGS2: 
   inputs: CR1 (activates)
- PTGS2: 
   inputs: ITG (qual_ITG_1) (activates)
- PTGS2: 
   inputs: FCGR (activates)
- PGE2: 
   inputs: PTGS2 (activates)
- RELA: 
   inputs: NFKBI (regulates)
- NO: 
   inputs: NOS2 (activates)
- STAT1: 
   inputs: JAK (activates)
- JAK: 
   inputs: undefined (regulates)